Possible Homo sapiens genes, matched automatically to the figure's text: EGF, NGF, EGFR, NGFR, RAF1

Caption: Original and reduced EGFR models. The interactions of the EGFR signaling pathway [,] are summarized in the leftmost network. Solid circles are chemical species for which the experimental data were available to fit. Manifold boundaries reduce the model to a form (right) capable of fitting the same data and making the same predictions as in Refs. [,]. The FIM eigenvalues (center) indicate that the simplified model has removed the irrelevant parameters identified as eigenvalues less than 1 (dotted line) while retaining the original model’s predictive power.
Paper: Model Reduction by Manifold Boundaries. Mark K. Transtrum, et al. Phys Rev Lett. ;113(9):098701-098701. PMC4425275, FIG. 3
Pathway figure: Original and reduced EGFR models
